MNXR107571: (+)-neomenthol:NADP+ oxidoreductase

Reaction: (1R,4S)-menthone + H(+) + NADPH = (+)-neomenthol + NADP(+)
Mass and charge balanced.
Compounds:
- (1R,4S)-menthone (MNXM1107651; chebi:15410), C10H18O, charge 0, SMILES CC(C)[C@@H]1CC[C@@H](C)CC1=O
- H(+) (MNXM1; mnx:PROTON), H, charge 1, SMILES [H+]
- NADPH (MNXM738702; chebi:57783), C21H26N7O17P3, charge -4, SMILES NC(=O)C1=CN([C@@H]2O[C@H](COP(=O)([O-])OP(=O)([O-])OC[C@H]3O[C@@H](N4C=NC5=C4N=CN=C5N)[C@H](OP(=O)([O-])[O-])[C@@H]3O)[C@@H](O)[C@H]2O)C=CC1
- (+)-neomenthol (MNXM3117; chebi:15402), C10H20O, charge 0, SMILES CC(C)[C@@H]1CC[C@@H](C)C[C@@H]1O
- NADP(+) (MNXM5; chebi:58349), C21H25N7O17P3, charge -3, SMILES NC(=O)C1=CC=C[N+]([C@@H]2O[C@H](COP(=O)([O-])OP(=O)([O-])OC[C@H]3O[C@@H](N4C=NC5=C4N=CN=C5N)[C@H](OP(=O)([O-])[O-])[C@@H]3O)[C@@H](O)[C@H]2O)=C1
EC numbers: 1.1.1; 1.1.1.208 ((+)-neomenthol dehydrogenase)

The same reaction in each source database:
- KEGG R02548 ((+)-neomenthol:NADP+ oxidoreductase): (+)-Neomenthol + NADP+ <=> (-)-Menthone + NADPH + H+
- MetaCyc +-NEOMENTHOL-DEHYDROGENASE-RXN: NADP+ + (+)-neomenthol <= H+ + NADPH + (-)-menthone
- Rhea 23812: (+)-neomenthol + NADP(+) = (1R,4S)-menthone + NADPH + H(+)
- SABIO-RK 2463: NADP+ + (+)-Neomenthol = H+ + NADPH + (-)-Menthone
- ModelSEED rxn01850 ((+)-neomenthol:NADP+ oxidoreductase; (+)-neomenthol dehydrogenase; R02548; monoterpenoid dehydrogenase): NADP + (+)-Neomenthol = NADPH + H+ + l-Menthone
